Reaction: nifedipine + H(+) + O2 + NADPH = monohydroxylated nifedipine + NADP(+) + H2O
Mass and charge balanced.
Compounds:
- nifedipine (MNXM1103904; chebi:7565), C17H18N2O6, charge 0, SMILES COC(=O)C1=C(C)NC(C)=C(C(=O)OC)C1C1=C([N+](=O)[O-])C=CC=C1
- H(+) (MNXM1; mnx:PROTON), H, charge 1, SMILES [H+]
- O2 (MNXM735438; chebi:15379), O2, charge 0, SMILES O=O
- NADPH (MNXM738702; chebi:57783), C21H26N7O17P3, charge -4, SMILES NC(=O)C1=CN([C@@H]2O[C@H](COP(=O)([O-])OP(=O)([O-])OC[C@H]3O[C@@H](N4C=NC5=C4N=CN=C5N)[C@H](OP(=O)([O-])[O-])[C@@H]3O)[C@@H](O)[C@H]2O)C=CC1
- monohydroxylated nifedipine (MNXM1104221; chebi:234254), C17H18N2O7, charge 0, SMILES COC(=O)C1=C(C)NC(CO)=C(C(=O)OC)C1C1=C([N+](=O)[O-])C=CC=C1
- NADP(+) (MNXM5; chebi:58349), C21H25N7O17P3, charge -3, SMILES NC(=O)C1=CC=C[N+]([C@@H]2O[C@H](COP(=O)([O-])OP(=O)([O-])OC[C@H]3O[C@@H](N4C=NC5=C4N=CN=C5N)[C@H](OP(=O)([O-])[O-])[C@@H]3O)[C@@H](O)[C@H]2O)=C1
- H2O (WATER; mnx:WATER), H2O, charge 0, SMILES [H]O[H]

The same reaction in each source database:
- BiGG: H2O H2O + Nicotinamide adenine dinucleotide phosphate + Hnifedipine c = H+ + Nicotinamide adenine dinucleotide phosphate - reduced + O2 O2 + Nifedipine c
- VMH: O2 + h + Nicotinamide adenine dinucleotide phosphate - reduced + nifedipine => Water + Nicotinamide adenine dinucleotide phosphate + hydroxy nifedipine

Names: Cytochrome P450 3A4

Source identifiers: BiGG P4503A4, VMH P4503A4
MetaNetX MNXR188602
